MNXR202499: phospholipid-hydroperoxide glutathione peroxidase

Reaction: glutathione disulfide + (15S)-hydroxy-(5Z,8Z,11Z,13E,17Z)-eicosapentaenoate + H2O = (15S)-hydroperoxy-(5Z,8Z,11Z,13E,17Z)-eicosapentaenoate + 2 glutathione
Mass and charge balanced.
Compounds:
- glutathione disulfide (MNXM1371191; chebi:58297), C20H30N6O12S2, charge -2, SMILES [NH3+][C@@H](CCC(=O)N[C@@H](CSSC[C@H](NC(=O)CC[C@H]([NH3+])C(=O)[O-])C(=O)NCC(=O)[O-])C(=O)NCC(=O)[O-])C(=O)[O-]
- (15S)-hydroxy-(5Z,8Z,11Z,13E,17Z)-eicosapentaenoate (MNXM33490; chebi:132087), C20H29O3, charge -1, SMILES CC/C=C\C[C@H](O)/C=C/C=C\C/C=C\C/C=C\CCCC(=O)[O-]
- H2O (WATER; mnx:WATER), H2O, charge 0, SMILES [H]O[H]
- (15S)-hydroperoxy-(5Z,8Z,11Z,13E,17Z)-eicosapentaenoate (MNXM1378777; chebi:194369), C20H29O4, charge -1, SMILES CC/C=C\C[C@@H](/C=C/C=C\C/C=C\C/C=C\CCCC(=O)[O-])OO
- glutathione (MNXM490899; chebi:57925), C10H16N3O6S, charge -1, SMILES [NH3+][C@@H](CCC(=O)N[C@@H](CS)C(=O)NCC(=O)[O-])C(=O)[O-]
EC numbers: 1.11.1.12 (phospholipid-hydroperoxide glutathione peroxidase)

The same reaction in each source database:
- MetaCyc RXN-23474: 15(S)-HpEPE + 2 glutathione => 15(S)-HEPE + H2O + glutathione disulfide
- Rhea 76707: (15S)-hydroperoxy-(5Z,8Z,11Z,13E,17Z)-eicosapentaenoate + 2 glutathione = (15S)-hydroxy-(5Z,8Z,11Z,13E,17Z)-eicosapentaenoate + glutathione disulfide + H2O
